A KEGG ortholog group

The ortholog described above: novobiocin biosynthesis protein NovC
KEGG ortholog K12706
Symbol: novC
